4-nitrophenyl acetate
Callinectes sapidus, Comparative Toxicogenomics Database, MeSH C008642

Interactions in context:
- GSTP1 protein affects the metabolism of 4-nitrophenyl acetate (PMID 3592675)
- GSTP2 protein affects the metabolism of 4-nitrophenyl acetate (PMID 3592675)
